Complex: VPS4A/B complex
Organism: Homo sapiens
Complex Portal accession: CPX-338
Also called: Vacuolar protein sorting-associated complex; ESCRT-IV complex

An AAA-ATPase that is probably the main energy-providing system for the membrane deformation and abscission function of the ESCRT machinery. Required for the dissociation and recycling of ESCRT-III complex (CPX-329) subunits from vesicle and plasma membranes as well as the midbody during the final stages of cytokinesis where it causes constriction of the ESCRT-III polymer and fission of the associated membrane neck. Multiple disassembly reactions are performed until ESCRT-III dissociation has been completed. VPS4 ATPase activity is regulated by a) ESCRT-III interactions with VPS4 which enhance ATP hydrolysis by relieving autoinhibition of the AAA domain and b) binding of the VTA1 homodimers (Q9NP79) which both promotes VPS4 oligomerization and enhances ATP hydrolysis. Binding of ESCRT-III subunits CHMP1B (Q7LBR1) or CHMP5 (Q9NZZ3) to the amino-terminal of VTA1 relieves autoinhibition within VTA1 to further enhance stimulation of VPS4 ATP hydrolysis. Binding of IST1 (P53990) to VPS4 negatively regulates VPS4 activity by blocking binding to the ESCRT machinery.

Properties: Soluble, catalytically inactive dimers or hexamers oligomerise upon interaction of its MIT domain with ESCRT-III MIM1 and/or MIM2 domains forming two stacked hexameric or heptameric rings with a central pore through which ESCRT-III substrates are translocated in an ATP-dependent manner.

Gene Ontology: ATPase activity (GO:0016887); nuclear envelope reassembly (GO:0031468); plasma membrane repair (GO:0001778); viral budding from plasma membrane (GO:0046761); nucleus organization (GO:0006997); autophagosome maturation (GO:0097352); autophagy (GO:0006914); plasma membrane (GO:0005886); ATP binding (GO:0005524); nuclear pore (GO:0005643); midbody (GO:0030496); multivesicular body assembly (GO:0036258); ATPase complex (GO:1904949); midbody abscission (GO:0061952); late endosome to lysosome transport via multivesicular body sorting pathway (GO:0061764); multivesicular body sorting pathway (GO:0071985); membrane fission (GO:0090148)

Components:
VPS4B (Vacuolar protein sorting-associated protein 4B, UniProt O75351)
VPS4A (Vacuolar protein sorting-associated protein 4A, UniProt Q9UN37)

Evidence: biological system reconstruction evidence based on inference from background scientific knowledge used in manual assertion (ECO:0005547)
References: PMID 21925211